Ortholog: cell adhesion molecule 2
KEGG ortholog K06782
Symbol: CADM2, IGSF4D, NECL3

Pathways
IgSF CAM signaling (map04517)

Functional classification
KEGG Orthology (KO) > Brite Hierarchies > Protein families: signaling and cellular processes > Cell adhesion molecules
Cell adhesion molecules > Immunoglobulin superfamily > Nectin family

Genes in model organisms
Homo sapiens (human): CADM2
Mus musculus (house mouse): Cadm2
Rattus norvegicus (rat): Cadm2
Danio rerio (zebrafish): cadm2b, cadm2a

References
Hiruma A et al. A novel splicing variant of CADM2 as a protective transcript of psoriasis. Biochem Biophys Res Commun 412:626-32 (2011) doi:10.1016/j.bbrc.2011.08.013
Irie K et al. Roles and modes of action of nectins in cell-cell adhesion. Semin Cell Dev Biol 15:643-56 (2004) doi:10.1016/j.semcdb.2004.09.002
Takai Y et al. Nectins and nectin-like molecules: roles in cell adhesion, migration, and polarization. Cancer Sci 94:655-67 (2003) doi:10.1111/j.1349-7006.2003.tb01499.x
